MNXR183818: cysteinylglycine-S-conjugate dipeptidase

Reaction: (Z)-1-(L-cysteinylglycin-S-yl)-N-hydroxy-omega-(methylsulfanyl)pentan-1-imine (MNXM10337) + H2O (WATER) = (Z)-1-(L-cystein-S-yl)-N-hydroxy-omega-(methylsulfanyl)pentan-1-imine (MNXM12910) + glycine (MNXM29)
Mass and charge balanced.
Compounds:
- (Z)-1-(L-cysteinylglycin-S-yl)-N-hydroxy-omega-(methylsulfanyl)pentan-1-imine (MNXM10337; metacycM:CPD-12394), C11H21N3O4S2, charge 0, SMILES CSCCCC/C(=N/O)SC[C@H]([NH3+])C(=O)NCC(=O)[O-]
- H2O (WATER; mnx:WATER), H2O, charge 0, SMILES [H]O[H]
- (Z)-1-(L-cystein-S-yl)-N-hydroxy-omega-(methylsulfanyl)pentan-1-imine (MNXM12910; metacycM:CPDQT-406), C9H18N2O3S2, charge 0, SMILES CSCCCC/C(=N/O)SC[C@H]([NH3+])C(=O)[O-]
- glycine (MNXM29; chebi:57305), C2H5NO2, charge 0, SMILES [NH3+]CC(=O)[O-]
EC numbers: 3.4.13.23 (cysteinylglycine-S-conjugate dipeptidase); 3.4.13.a

The same reaction in each source database:
- MetaCyc RXN-19588: (Z)-1-(L-cysteinylglycin-S-yl)-N-hydroxy-omega-(methylsulfanyl)pentan-1-imine + H2O => (Z)-1-(L-cystein-S-yl)-N-hydroxy-omega-(methylsulfanyl)pentan-1-imine + glycine
- ModelSEED rxn41037: H2O + 5-methylthiopentylhydroximoyl-cysteinylglycine = Glycine + S-5-methylthiopentylhydroximoyl-L-cysteine
